Transport Outer Membrane Porin in Escherichia coli ATCC 8739
Subsystem of iEcolC_1368, a genome-scale metabolic model of Escherichia coli ATCC 8739. It holds 18 reactions and 4 genes.

reaction | equation | compartment | EC | gene rule | PMID
3 Phospho D glycerate transport via diffusion extracellular to periplasm | 3-Phospho-D-glycerate [extracellular space] ⇌ 3-Phospho-D-glycerate [periplasm] | several | - | EcolC_3340 or EcolC_2279 or EcolC_1435 | -
Oxaloacetate transport via diffusion extracellular to periplasm | Oxaloacetate [extracellular space] ⇌ Oxaloacetate [periplasm] | several | 5.3.2.2 | EcolC_2279 or EcolC_3340 or EcolC_1435 | -
Tetrathionate transport via diffusion extracellular to periplasm | Tetrathionate [extracellular space] ⇌ Tetrathionate [periplasm] | several | - | EcolC_3340 or EcolC_2279 or EcolC_1435 | -
Salmochelin SX via diffusion extracellular to periplasm | Salmochelin-SX [extracellular space] ⇌ Salmochelin-SX [periplasm] | several | - | EcolC_3340 or EcolC_2279 or EcolC_1435 | -
Cisaconitat transport via diffusion extracellular to periplasm | Cis-Aconitate [extracellular space] ⇌ Cis-Aconitate [periplasm] | several | - | EcolC_3340 or EcolC_2279 or EcolC_1435 | -
Citrate transport via diffusion extracellular to periplasm | Isocitrate [extracellular space] ⇌ Isocitrate [periplasm] | several | - | EcolC_3340 or EcolC_2279 or EcolC_1435 | -
L cystine transport via diffusion extracellular to periplasm | L Cystine [extracellular space] ⇌ L Cystine [periplasm] | several | - | EcolC_3340 or EcolC_2279 or EcolC_1435 | -
Cellobiose transport transport via diffusion extracellular to periplasm | Cellobiose [extracellular space] ⇌ Cellobiose [periplasm] | several | - | EcolC_3340 or EcolC_2667 or EcolC_2279 or EcolC_1435 | -
Aminoimidazole riboside transport via diffusion extracellular to periplasm | Aminoimidazole-riboside [extracellular space] ⇌ Aminoimidazole-riboside [periplasm] | several | - | EcolC_3340 or EcolC_2279 or EcolC_1435 | -
Raffinose transport transport via diffusion extracellular to periplasm | Raffinose [extracellular space] ⇌ Raffinose [periplasm] | several | - | EcolC_3340 or EcolC_2667 or EcolC_2279 or EcolC_1435 | -
3 hydroxyphenylacetic acid transport via diffusion extracellular to periplasm | 3 Hydroxyphenylacetic acid [extracellular space] ⇌ 3 Hydroxyphenylacetic acid [periplasm] | several | - | EcolC_3340 or EcolC_2667 or EcolC_2279 or EcolC_1435 | -
D Galactosamine transport transport via diffusion extracellular to periplasm | D Galactosamine [extracellular space] ⇌ D Galactosamine [periplasm] | several | - | EcolC_3340 or EcolC_2667 or EcolC_2279 or EcolC_1435 | -
Deoxyribose transport via diffusion extracellular to periplasm | Deoxyribose [extracellular space] ⇌ Deoxyribose [periplasm] | several | - | EcolC_3340 or EcolC_2279 or EcolC_1435 | -
Salicin transport transport via diffusion extracellular to periplasm | Salicin [extracellular space] ⇌ Salicin [periplasm] | several | - | EcolC_3340 or EcolC_2667 or EcolC_2279 or EcolC_1435 | -
AEP transport via diffusion extracellular to periplasm | 2-Aminoethylphosphonate [extracellular space] ⇌ 2-Aminoethylphosphonate [periplasm] | several | - | EcolC_3340 or EcolC_2279 or EcolC_1435 | -
D Tagatose transport via diffusion extracellular to periplasm | D-Tagatose [extracellular space] ⇌ D-Tagatose [periplasm] | several | - | EcolC_3340 or EcolC_2279 or EcolC_1435 | -
D Glycerate 2 phosphate transport via diffusion extracellular to periplasm | D-Glycerate 2-phosphate [extracellular space] ⇌ D-Glycerate 2-phosphate [periplasm] | several | - | EcolC_3340 or EcolC_2279 or EcolC_1435 | -
Formamide transport via diffusion extracellular to periplasm | Formamide [extracellular space] ⇌ Formamide [periplasm] | several | - | EcolC_3340 or EcolC_2279 or EcolC_1435 | -